Reaction class: O1c-O2b:*-C8y:P1a-P1a
KEGG reaction class RC01375 (atom-type changes at the reaction centre, the different atoms and the matched atoms)

Substrate-product pairs:
* Parathion / Diethylthiophosphoric acid
* Aminoparathion / Diethylthiophosphoric acid

Reactions:
* Parathion + H2O <=> Diethylthiophosphoric acid + 4-Nitrophenol (R05421)
* Aminoparathion + H2O <=> Diethylthiophosphoric acid + 4-Hydroxyaniline (R05485)

Pathways:
* Aminobenzoate degradation (rn00627)
